SynGO synapse annotation of Tsc2
GO-CAM causal activity model. Organism: Mus musculus.
Rationale: The protein co-purifies with post-synaptic densities in a purification scheme starting from juvenile mouse hippocampus, and is identified by mass spectrometry. - The protein is listed in Sup.Table S12 tab "other fractions". 19/09/2018 Pim - Protein mentioned on row 3543 of Suppl.Table.12. Experimental description: "juvenile mouse hippocampus"
Gene products: Tsc2

Annotated activities:
1. activity of Tsc2 [PMID 25211037]
   occurs in: synapse (part of hippocampal formation) [PMID 25211037]